# hsa-miR-4760-5p

Organism: Homo sapiens
Source: miRTarBase
Content: experimentally tested microRNA to target interactions; genes are those of the organism named

Weak evidence from HITS-CLIP, PMID 19536157 (4):
CDK13, LOXL2, PROSER2, SDR9C7

Weak evidence from HITS-CLIP, PMID 23313552 (2):
- FZD6 (frizzled class receptor 6)
- ZFR (zinc finger RNA binding protein)

Weak evidence from HITS-CLIP, PMID 23824327 (11):
ANXA4, AQR, ARL6IP6, DAB2, FCF1, PPM1K, SH3TC2, STON2, TTC39B, USP22, ZYG11B

Weak evidence from HITS-CLIP, PMID 27418678 (5):
- RAB40B (RAB40B, member RAS oncogene family)
- ARFGEF3 (ARFGEF family member 3)
- ZNF774 (zinc finger protein 774)
- KCNK2 (potassium two pore domain channel subfamily K member 2)
- PAX4 (paired box 4)

Weak evidence from PAR-CLIP, PMID 20371350 (8):
- ALKBH5 (alkB homolog 5, RNA demethylase)
- APOOL (apolipoprotein O like)
- KLHL15 (kelch like family member 15)
- MRPL19 (mitochondrial ribosomal protein L19)
- PRKAG1 (protein kinase AMP-activated non-catalytic subunit gamma 1)
- TWF1 (twinfilin actin binding protein 1)
- YOD1 (YOD1 deubiquitinase)
- ZWINT (ZW10 interacting kinetochore protein)

Weak evidence from PAR-CLIP, PMID 21572407 (10):
GTF2E1, SLAIN2, EPHA7, GDAP2, PM20D2, VMA21, NAXD, ASH1L, UBE2A, RPF2

Weak evidence from PAR-CLIP, PMID 22012620 (5):
PTPN4, IKZF2, POF1B, SOX11, WSB2

Weak evidence from PAR-CLIP, PMID 22100165 (4):
ATP6V1G1, DENND5B, PHEX, ZNF74

Weak evidence from PAR-CLIP, PMID 22291592 (1):
POLI

Weak evidence from PAR-CLIP, PMID 23446348 (6):
- CREB1 (cAMP responsive element binding protein 1)
- FKBP14 (FKBP prolyl isomerase 14)
- H1-0 (H1.0 linker histone)
- H3C13 (H3 clustered histone 13)
- PTMA (prothymosin alpha)
- SRSF4 (serine and arginine rich splicing factor 4)

Weak evidence from PAR-CLIP, PMID 23592263 (4):
RBPJ RWDD2A STK38 ZFP36L1

Weak evidence from PAR-CLIP, PMID 26701625 (3):
- CSNK1A1 (casein kinase 1 alpha 1)
- POLE3 (DNA polymerase epsilon 3, accessory subunit)
- ARL8A (ARF like GTPase 8A)
